Category: Glc-6-Pase
Organism: Homo sapiens
Source: Phosphatome, family

Members (3):
- G6PC1, G6PC2, G6PC3